Pathway figure: Zn2+-dependent and pH-dependent regulation of ERp44 for efficient client retention in the early secretory pathway
Paper: Zinc regulates ERp44-dependent protein quality control in the early secretory pathway. Satoshi Watanabe, et al. Nat Commun. 2019;10:603. PMC6363758, F6

Caption: Zn2+-dependent and pH-dependent regulation of ERp44 for efficient client retention in the early secretory pathway. Proposed working model of the Zn2+-dependent and pH-dependent ERp44 cycle operating for protein quality control in the ESP. In the ERGIC and cis-Golgi, ERp44 is in equilibrium between monomeric metal-free, monomeric Zn2+-bound, and Zn2+-mediated homodimeric conformations. Upon the arrival of a client like Ero1α, the equilibrium is shifted in favor of the monomeric state with the C-tail opened, favoring the exposure of the RDEL motif. Thus, the ERp44–client complex is promptly bound by KDELR and therewith transported back to the ER. The lower Zn2+ concentration in the neutral ER likely promotes the dissociation of the ERp44–client complexes, allowing another ERp44 cycle through the ESP
